Spermidine biosynthesis in Escherichia coli (strain K12 / MC4100 / BW2952)

Class: Amine and polyamine biosynthesis

Sub-pathway: spermidine from putrescine
Step 1 of 1: Polyamine aminopropyltransferase, gene speE (BWG_0114), UniProt C4ZRL4, EC 2.5.1.16
  S-adenosyl 3-(methylsulfanyl)propylamine + putrescine = S-methyl-5'-thioadenosine + spermidine + H(+) [RHEA:12721]
  Location: Cytoplasm
  Function: Catalyzes the irreversible transfer of a propylamine group from the amino donor S-adenosylmethioninamine (decarboxy-AdoMet) to putrescine (1,4-diaminobutane) to yield spermidine.
  Evidence for the pathway: by sequence model
